WDR88 (Homo sapiens): relations recorded in Comparative Toxicogenomics Database

WDR88 is affected by Arsenic [PMID 21291286, 25304211]; Resveratrol [PMID 23557933]; aflatoxin B1 [PMID 22100608]; aristolochic acid A [PMID 33212167]; benzo[a]pyrene [PMID 27901495]; bisphenol A [PMID 31601247]; fulvestrant [PMID 31601247]; valproic acid [PMID 29154799].